One subsystem of Koduru2022 - Lactococcus lactis subsp. cremoris MG1363 (BioModels MODEL2210190011), a genome-scale metabolic model of Lactococcus lactis: 47 reactions and 50 genes.

- H + Nicotinamide adenine dinucleotide reduced + Phenylacetaldehyde ⇌ Nicotinamide adenine dinucleotide + Phenylethyl_alcohol in the cytosol. aryl alcohol dehydrogenase (EC 1.1.1.90), encoded by COBRAProtein5 [LLMG_RS09975].
- ADPribose + H2O → AMP + 2 H + alpha D Ribose 5 phosphate in the cytosol. ADPribose diphosphatase (EC 3.6.1.13), encoded by COBRAProtein44 [LLMG_RS10355] or COBRAProtein45 [LLMG_RS10755].
- alpha D Ribose 5 phosphate + Uracil → H2O + Pseudouridine 5 phosphate in the cytosol. pseudouridylate synthase (EC 4.2.1.70), encoded by COBRAProtein474 [LLMG_RS02350] or COBRAProtein477 [LLMG_RS07220] or COBRAProtein473 [LLMG_RS01970] or COBRAProtein478 [LLMG_RS07670] or COBRAProtein479 [LLMG_RS12010] or COBRAProtein476 [LLMG_RS06045] or COBRAProtein475 [LLMG_RS05585].
- D_Glyceraldehyde + H + Nicotinamide adenine dinucleotide reduced ⇌ Glycerol + Nicotinamide adenine dinucleotide in the cytosol. alcohol dehydrogenase glycerol (EC 1.1.1.1), encoded by COBRAProtein71 [LLMG_RS04865].
- L Asparaginyl tRNA Asn + H2O → L_Asparagine + 2 H + tRNA Asp in the cytosol. Asparaginyl-tRNA hydrolase (EC 3.1.1.29), encoded by COBRAProtein97 [LLMG_RS00055].
- Coproporphyrinogen_III + 2 H + O2 → 2 CO2 + 2 H2O + Protoporphyrinogen_IX in the cytosol. coproporphyrinogen oxidase (EC 1.3.3.3), encoded by COBRAProtein138 [LLMG_RS07160].
- D-Alanine + ATP + poly(ribitol phosphate) ⇌ O-D-alanyl-poly(ribitol phosphate) + AMP + Diphosphate in the cytosol. D-Alanine:poly(ribitol phosphate) ligase (AMP-forming) (EC 6.1.1.13), encoded by COBRAProtein140 [LLMG_RS06160] and COBRAProtein141 [LLMG_RS06170].
- 2 Dehydro 3 deoxy D gluconate 6 phosphate → Glyceraldehyde 3 phosphate + Pyruvate in the cytosol. 2 dehydro 3 deoxy phosphogluconate aldolase (EC 4.1.2.14), encoded by COBRAProtein208 [LLMG_RS04420].
- H + Nicotinamide adenine dinucleotide phosphate reduced + L_Ornithine + Pyruvate ⇌ N5 L 1 carboxyethyl L ornithine + H2O + Nicotinamide adenine dinucleotide phosphate in the cytosol. N5 carboxyethyl ornithine synthase (EC 1.5.1.24), encoded by COBRAProtein118 [LLMG_RS06255].
- Acetyl_CoA + N_Hydroxyarylamine → N_Acetoxyarylamine + Coenzyme_A in the cytosol. N hydroxyarylamine O acetyltransferase (EC 2.3.1.118), encoded by COBRAProtein297 [LLMG_RS02545].
- Acetyl_CoA + Glufosinate ⇌ Coenzyme_A + N-acetylphosphinothricin in the cytosol. acetyl-CoA:phosphinothricin N-acetyltransferase (EC 2.3.1.183), encoded by COBRAProtein398 [LLMG_RS09800].
- CO2 + H2O ⇌ H + Bicarbonate in the cytosol. carbonate dehydratase HCO3 equilibration reaction (EC 4.2.1.1), no gene assigned.
- H2O + 1D-myo-Inositol 1-phosphate → myo_Inositol + Phosphate in the cytosol. myo inositol 1 phosphatase (EC 3.1.3.25), encoded by COBRAProtein369 [LLMG_RS02625].
- D_Mannonate → 2 Dehydro 3 deoxy D gluconate + H2O in the cytosol. D mannonate hydrolyase (EC 4.2.1.8), encoded by COBRAProtein373 [LLMG_RS04395].
- Ammonium ⇌ H + Ammonia in the cytosol. nh4 Dissociation, no gene assigned.
- H + Nicotinamide adenine dinucleotide reduced + O2 → Hydrogen_peroxide + Nicotinamide adenine dinucleotide in the cytosol. NADH oxidase H2O2 forming (EC 1.6.3.3), encoded by COBRAProtein393 [LLMG_RS08890] or COBRAProtein392 [LLMG_RS02085].
- 2 Ferrocytochrome_c + Hydrogen_peroxide + 2 H ⇌ 2 Ferricytochrome_c + 2 H2O in the cytosol. ferrocytochrome-c:hydrogen-peroxide oxidoreductase (EC 1.11.1.5), encoded by COBRAProtein123 [LLMG_RS01645].
- Hydrogen_peroxide + H + Nicotinamide adenine dinucleotide reduced → 2 H2O + Nicotinamide adenine dinucleotide in the cytosol. NADH peroxidase (EC 1.11.1.1), encoded by COBRAProtein392 [LLMG_RS02085].
- H2O + Diphosphate → H + 2 Phosphate in the cytosol. inorganic diphosphatase (EC 3.6.1.1), encoded by COBRAProtein454 [LLMG_RS10000] or COBRAProtein453 [LLMG_RS02980].
- Sedoheptulose 7 phosphate ⇌ D Glycero D manno heptose 7 phosphate in the cytosol. sedoheptulose 7 phosphate isomerase (EC 5.3.1.28), encoded by COBRAProtein504 [LLMG_RS11765].
- 2 H + 2 Superoxide anion → Hydrogen_peroxide + O2 in the cytosol. superoxide dismutase (EC 1.15.1.1), encoded by COBRAProtein514 [LLMG_RS02190].
- Acetyl_CoA + Spermidine → N1_Acetylspermidine + Coenzyme_A + H in the cytosol. Spermidine acetyltransferase (EC 2.3.1.57), encoded by COBRAProtein515 [LLMG_RS04495].
- Acetyl_CoA + Spermidine → N8_Acetylspermidine + Coenzyme_A + H in the cytosol. Spermidine acetyltransferase N8 (EC 2.3.1.57), encoded by COBRAProtein515 [LLMG_RS04495].
- H + Nicotinamide adenine dinucleotide phosphate reduced + Oxidized_thioredoxin → Nicotinamide adenine dinucleotide phosphate + Reduced_thioredoxin in the cytosol. thioredoxin reductase NADPH (EC 1.8.1.9), encoded by COBRAProtein533 [LLMG_RS08000] or COBRAProtein532 [LLMG_RS04005].
- H2O + 2 Nicotinamide adenine dinucleotide + UDPglucose ⇌ 3 H + 2 Nicotinamide adenine dinucleotide reduced + UDP D glucuronate in the cytosol. UDPglucose 6 dehydrogenase (EC 1.1.1.22), encoded by COBRAProtein558 [LLMG_RS08135].
- H + Pyridoxine phosphate + Selenocysteine → L_Alanine + Pyridoxal phosphate + Selenide in the cytosol. Selenocysteine reductase (EC 4.4.1.16), encoded by COBRAProtein583 [LLMG_RS09880].
- L_Cysteine + [2Fe-1S] desulfurated iron-sulfur cluster → L_Alanine + [2Fe-2S] iron-sulfur cluster in the cytosol. cysteine desulfurase (EC 2.8.1.7), encoded by COBRAProtein589 [LLMG_RS02570] or COBRAProtein590 [LLMG_RS10235] or COBRAProtein583 [LLMG_RS09880].
- L Alanyl tRNA Ala + Undecaprenyl-diphospho-N-acetylmuramoyl-(N-acetylglucosamine)-L-alanyl-gamma-D-glutamyl-L-lysyl-D-alanyl-D-alanine ⇌ Undecaprenyl-diphospho-N-acetylmuramoyl-(N-acetylglucosamine)-L-alanyl-gamma-D-glutamyl-L-lysyl-(L-alanyl)-D-alanyl-D-alanine + tRNA Ala in the cytosol. L-alanyl-tRNA:undecaprenyl-diphospho-N-acetylmuramoyl-(N-acetylglucosamine)-L-alanyl-gamma-D-glutamyl-L-lysyl-D-alanyl-D-alanine N6-alanyltransferase (EC 2.3.2.10), encoded by COBRAProtein560 [LLMG_RS11795].
- H2O + Isochorismate → 2,3-Dihydro-2,3-dihydroxybenzoate + Pyruvate in the cytosol. isochorismatase (EC 3.3.2.1), encoded by COBRAProtein594 [LLMG_RS07735].
- 4-Coumarate + H → 4-vinyl p-coumaric acid + CO2 in the cytosol. p-coumaric acid decarboxylase (EC 4.1.1.-), encoded by COBRAProtein442 [LLMG_RS11035].
- MPT synthase small subunit MoaD + ATP + L_Cysteine + H2O → MPT synthase sulfurylated small subunit (MoaD-SH) + AMP + Diphosphate + L_Serine in the cytosol. cysteine desulfurase, encoded by (COBRAProtein591 [LLMG_RS02025] and COBRAProtein589 [LLMG_RS02570]) or (COBRAProtein605 [LLMG_RS10240] and COBRAProtein590 [LLMG_RS10235]).
- 3 Phospho D glyceroyl phosphate + H2O → 3 Phospho D glycerate + H + Phosphate in the cytosol. acylphosphatase (EC 3.6.1.7), encoded by COBRAProtein575 [LLMG_RS02955].
- Choline + Nicotinamide adenine dinucleotide ⇌ Betaine aldehyde + H + Nicotinamide adenine dinucleotide reduced in the cytosol. Choline dehydrogenase (EC 1.1.99.1), encoded by COBRAProtein5 [LLMG_RS09975] or COBRAProtein7 [LLMG_RS12215].
- 4 Fe2 + 4 H + O2 → 4 Fe3 + 2 H2O in the cytosol. ferroxidase (EC 1.16.3.1), encoded by COBRAProtein630 [LLMG_RS11545].
- 2 Oxidized ferredoxin + H + Nicotinamide adenine dinucleotide phosphate reduced ⇌ 2 Reduced ferredoxin + Nicotinamide adenine dinucleotide phosphate in the cytosol. Ferredoxin reductase (NADPH) (EC 1.8.1.2), encoded by COBRAProtein532 [LLMG_RS04005].
- D-Galactarate → 5-Dehydro-4-deoxy-D-glucarate + H2O in the cytosol. galactarate hydro lyase 5 dehydro 4 deoxy D glucarate forming (EC 4.2.1.42), encoded by COBRAProtein522 [LLMG_RS01105].
- H + Hydroxypyruvate ⇌ CO2 + Glycolaldehyde in the cytosol. hydroxypyruvate carboxy lyase glycolaldehyde forming (EC 4.1.1.40), encoded by COBRAProtein136 [LLMG_RS04935].
- 2 H + 2 Nicotinamide adenine dinucleotide reduced + O2 → 2 H2O + 2 Nicotinamide adenine dinucleotide in the cytosol. NADH oxidase (H2O forming) (EC 1.6.3.3), encoded by COBRAProtein392 [LLMG_RS02085].
- 2-Phosphoglycolate + H2O → Glycolate + Phosphate in the cytosol. phosphoglycolate phosphatase (EC 3.1.3.18), encoded by COBRAProtein642 [LLMG_RS07140].
- ATP + alpha D Ribose 1 phosphate ⇌ ADP + H + D-Ribose 1,5-bisphosphate in the cytosol. ATP D ribose 5 phosphate 1 phosphotransferase (EC 2.7.4.23), encoded by COBRAProtein202 [LLMG_RS02890].
- 2 ATP + Cobyrinate + 2 L_Glutamine + 2 H2O ⇌ 2 ADP + Cob(II)yrinate a,c diamide + 2 L_Glutamate + 2 H + 2 Phosphate in the cytosol. cobyrinate L glutamine amido ligase ADP forming, encoded by COBRAProtein645 [LLMG_RS12585].
- 2-Dehydro-3-deoxy-D-galactonate + ATP → 2-Dehydro-3-deoxy-D-galactonate 6-phosphate + ADP + H in the cytosol. 2-dehydro-3-deoxygluconokinase (EC 2.7.1.178, 2.7.1.58), encoded by COBRAProtein199 [LLMG_RS04050].
- 2-Dehydro-3-deoxy-D-galactonate 6-phosphate → Glyceraldehyde 3 phosphate + Pyruvate in the cytosol. 2 dehydro 3 deoxy phosphogluconate aldolase, encoded by COBRAProtein208 [LLMG_RS04420].
- 2(dash) 3(dash) Cyclic UMP + H2O ⇌ 3(dash)-UMP + H in the cytosol. 2',3'-Cyclic UMP 3'-nucleotidohydrolase, encoded by COBRAProtein648 [LLMG_RS10785].
- 2(dash) 3(dash) Cyclic CMP + H2O ⇌ 3(dash)-CMP + H in the cytosol. 2',3'-Cyclic CMP 3'-nucleotidohydrolase, encoded by COBRAProtein648 [LLMG_RS10785].
- 2(dash) 3(dash) Cyclic AMP + H2O ⇌ 3(dash)-AMP + H in the cytosol. 2',3'-Cyclic AMP 3'-nucleotidohydrolase, encoded by COBRAProtein648 [LLMG_RS10785].
- 2(dash) 3(dash) Cyclic GMP + H2O ⇌ 3(dash)-GMP + H in the cytosol. 2',3'-Cyclic GMP 3'-nucleotidohydrolase, encoded by COBRAProtein648 [LLMG_RS10785].

Subsystem: Not in pathways